Organism: Polynucleobacter necessarius subsp. necessarius (strain STIR1)

Sub-pathway: N(2)-acetyl-L-ornithine from L-glutamate
Step 2 of 4: Acetylglutamate kinase, gene argB (Pnec_1730), UniProt B1XSJ0, EC 2.7.2.8
  N-acetyl-L-glutamate + ATP = N-acetyl-L-glutamyl 5-phosphate + ADP [RHEA:14629]
  Location: Cytoplasm
  Evidence for the pathway: by sequence model

Sub-pathway: carbamoyl phosphate from bicarbonate
Step 1 of 1: Carbamoyl phosphate synthase small chain, gene carA (Pnec_0848), UniProt B1XUM3, EC 6.3.5.5
  hydrogencarbonate + L-glutamine + 2 ATP + H2O = carbamoyl phosphate + L-glutamate + 2 ADP + phosphate + 2 H(+) [RHEA:18633]
  L-glutamine + H2O = L-glutamate + NH4(+) [RHEA:15889]
  Function: Small subunit of the glutamine-dependent carbamoyl phosphate synthetase (CPSase). CPSase catalyzes the formation of carbamoyl phosphate from the ammonia moiety of glutamine, carbonate, and phosphate donated by ATP, constituting the first step of 2 biosynthetic pathways, one leading to arginine and/or urea and the other to pyrimidine nucleotides. The small subunit (glutamine amidotransferase) binds and cleaves glutamine to supply the large subunit with the substrate ammonia.
  Evidence for the pathway: by sequence model

Sub-pathway: L-arginine from L-ornithine and carbamoyl phosphate
Step 2 of 3: Argininosuccinate synthase, gene argG (Pnec_1468), UniProt B1XRS6, EC 6.3.4.5
  L-citrulline + L-aspartate + ATP = 2-(N(omega)-L-arginino)succinate + AMP + diphosphate + H(+) [RHEA:10932]
  Location: Cytoplasm
  Evidence for the pathway: by sequence model
Step 3 of 3: Argininosuccinate lyase, gene argH (Pnec_1201), UniProt B1XVG9, EC 4.3.2.1
  2-(N(omega)-L-arginino)succinate = fumarate + L-arginine [RHEA:24020]
  Location: Cytoplasm
  Evidence for the pathway: by sequence model

Pathway: L-arginine biosynthesis (amino-acid biosynthesis) in Polynucleobacter necessarius subsp. necessarius (strain STIR1).
